Cypt1 (MGI:MGI:3616441)
GO-CAM causal activity model. Organism: Mus musculus.

Annotated activities:
- Cypt1 has no recorded molecular function [no data found: GO_REF:0000015]
- Cypt1 has no recorded biological process [no data found: GO_REF:0000015]
Other statements:
- Cypt1 (located in acrosomal vesicle) [direct assay: PMID 15286030]